Pathway figure: The main cellular pathways regulated by NNMT
Paper: Nicotinamide N-methyltransferase: At the crossroads between cellular metabolism and epigenetic regulation. Annalisa Roberti, et al. Mol Metab. 2021 Mar;45:101165. PMC7868988, F1
Possible Homo sapiens genes, matched automatically to the figure's text: SIRT1, CD38, NNMT, NIN, HLA-DRB1, NAMPT, AHCY

Caption: Schematic overview of the main cellular pathways regulated by NNMT. Schematic illustration of the reactions catalyzed by NNMT and the chemical transactions taking place in the methionine cycle and in the NAD+ salvage pathway. NNMT directly links the methionine cycle with the cell's methylation balance and NAD+ levels. In adipose tissue, in cancer cells and in hESCs, NNMT function is principally mediated by its methyltransferase activity (light blue boxes), while NNMT hepatic and endothelial functions are generally methyltransferase-independent (green boxes). Additionally, especially in those tissues in which NAD+ synthesis primarily relies on the salvage pathway. NNMT also regulates NAD + metabolism. Red arrows indicate the most representative variations associated with NNMT overexpression. The structural formulas of the major substrates are shown along with their abbreviated names (in bold). Enzymes catalyzing the reaction steps of the NAD+ salvage pathway and the methionine cycle are also indicated, and abbreviations of the enzymes and substrates not previously mentioned in the text are as follows: AHCY: S-adenosylhomocysteine hydrolase, MS: Methionine synthase, MAT: methionine adenosyltransferase, NAMPT: nicotinamide phosphoribosyltransferase, NMNAT: nicotinamide mononucleotide adenylyltransferase. PARPs and CD38 are other NAD+-consuming enzymes that compete with sirtuins for NAD+ availability. The major metabolic pathways that feed both the methionine and the NAD+ cycles are also illustrated. (For interpretation of the references to color in this figure legend, the reader is referred to the Web version of this article.)
